Reaction: S-adenosyl-L-homocysteine + 5'-deoxyadenosine + L-methionine + 2-Methylthio-N6-L-threonylcarbamoyladenine in tRNA = 2 S-adenosyl-L-methionine + Sulfur donor + N6-L-Threonylcarbamoyladenine in tRNA
Not balanced or not checked.
Compounds:
- S-adenosyl-L-homocysteine (MNXM1102167; chebi:57856), C14H20N6O5S, charge 0, SMILES NC1=NC=NC2=C1N=CN2[C@@H]1O[C@H](CSCC[C@H]([NH3+])C(=O)[O-])[C@@H](O)[C@H]1O
- 5'-deoxyadenosine (MNXM1103313; chebi:17319), C10H13N5O3, charge 0, SMILES C[C@H]1O[C@@H](N2C=NC3=C2N=CN=C3N)[C@H](O)[C@@H]1O
- L-methionine (MNXM738804; chebi:57844), C5H11NO2S, charge 0, SMILES CSCC[C@H]([NH3+])C(=O)[O-]
- 2-Methylthio-N6-L-threonylcarbamoyladenine in tRNA (MNXM744132; seedM:cpd31321)
- S-adenosyl-L-methionine (MNXM1363767; chebi:59789), C15H23N6O5S, charge 1, SMILES C[S+](CC[C@H]([NH3+])C(=O)[O-])C[C@H]1O[C@@H](N2C=NC3=C2N=CN=C3N)[C@H](O)[C@@H]1O
- Sulfur donor (MNXM4111; chebi:80867)
- N6-L-Threonylcarbamoyladenine in tRNA (MNXM744131; seedM:cpd31320)

The same reaction in each source database:
- ModelSEED: 2 S-Adenosyl-L-methionine + S-donor + N6-L-Threonylcarbamoyladenine in tRNA = S-Adenosyl-homocysteine + L-Methionine + 5'-Deoxyadenosine + 2-Methylthio-N6-L-threonylcarbamoyladenine in tRNA

Names: tRNA (N(6)-L-threonylcarbamoyladenosine(37)-C(2))-methylthiotransferase
EC numbers: 2.8.4.5 (tRNA (N(6)-L-threonylcarbamoyladenosine(37)-C(2))-methylthiotransferase)
Source identifiers: ModelSEED rxn40395
MetaNetX MNXR183476
